EC 1.11.1.7: peroxidase (BRENDA) (part 5 of 10)
Reaction: 2 phenolic donor +

Protein in Persea americana: studied in [Rojas-Reyes 2014]
Substrates and products in Persea americana: 2 guaiacol + H2O2 -> 3,3'-dimethoxy-4,4'-biphenylquinone + H2O [Rojas-Reyes 2014]; 2,2'-azinobis(3-ethylbenzthiazoline-6-sulfonic acid) + H2O2 -> ? + H2O [Rojas-Reyes 2014]; caffeic acid + H2O2 -> ? + H2O [Rojas-Reyes 2014]; eugenol + H2O2 -> ? + H2O [Rojas-Reyes 2014]; o-dianisidine + H2O2 -> ? + H2O [Rojas-Reyes 2014]; pyrogallol + H2O2 -> ? + H2O [Rojas-Reyes 2014]
Inhibitors (-) in Persea americana: 2-mercaptoethanol (97% inhibition) [Rojas-Reyes 2014]; ascorbate (99% inhibition) [Rojas-Reyes 2014]; Cu+ (1 mM, 70% residual activity) [Rojas-Reyes 2014]; dithiothreitol (complete inhibition) [Rojas-Reyes 2014]; Fe2+ (1 mM, 72% residual activity) [Rojas-Reyes 2014]; L-cysteine (93% inhibition) [Rojas-Reyes 2014]; Mn2+ (1 mM, 73% residual activity) [Rojas-Reyes 2014]; n-propyl gallate [Rojas-Reyes 2014]; Sodium azide (99% inhibition) [Rojas-Reyes 2014]
Ki in Persea americana: 0.00037 mM for n-propyl gallate (pH 5.0, 16°C) [Rojas-Reyes 2014]
KM in Persea americana: 0.167 mM for caffeic acid (pH 5.0, 16°C) [Rojas-Reyes 2014]; 0.2 mM for o-Dianisidine (pH 5.0, 16°C) [Rojas-Reyes 2014]; 0.296 mM for 2,2'-azinobis(3-ethylbenzthiazoline-6-sulfonic acid) (pH 5.0, 16°C) [Rojas-Reyes 2014]; 0.449 mM for pyrogallol (pH 5.0, 16°C) [Rojas-Reyes 2014]; 4.53 mM for eugenol (pH 5.0, 16°C) [Rojas-Reyes 2014]; 4.64 mM for guaiacol (pH 5.0, 16°C) [Rojas-Reyes 2014]
kcat in Persea americana: 49 s-1 for guaiacol (pH 5.0, 16°C) [Rojas-Reyes 2014]; 189 s-1 for caffeic acid (pH 5.0, 16°C) [Rojas-Reyes 2014]; 230 s-1 for pyrogallol (pH 5.0, 16°C) [Rojas-Reyes 2014]; 344 s-1 for eugenol (pH 5.0, 16°C) [Rojas-Reyes 2014]; 398 s-1 for o-Dianisidine (pH 5.0, 16°C) [Rojas-Reyes 2014]; 789 s-1 for 2,2'-azinobis(3-ethylbenzthiazoline-6-sulfonic acid) (pH 5.0, 16°C) [Rojas-Reyes 2014]
kcat/KM in Persea americana: 10 mM-1 s-1 for guaiacol (pH 5.0, 16°C) [Rojas-Reyes 2014]; 76 mM-1 s-1 for eugenol (pH 5.0, 16°C) [Rojas-Reyes 2014]; 513 mM-1 s-1 for pyrogallol (pH 5.0, 16°C) [Rojas-Reyes 2014]; 1134 mM-1 s-1 for caffeic acid (pH 5.0, 16°C) [Rojas-Reyes 2014]; 1991 mM-1 s-1 for o-Dianisidine (pH 5.0, 16°C) [Rojas-Reyes 2014]; 2668 mM-1 s-1 for 2,2'-azinobis(3-ethylbenzthiazoline-6-sulfonic acid) (pH 5.0, 16°C) [Rojas-Reyes 2014]
Source tissue in Persea americana: fruit [Rojas-Reyes 2014]
Subunits in Persea americana: monomer (1 * 40000, SDS-PAGE) [Rojas-Reyes 2014]
Molecular weight in Persea americana: 40000 Da (gel fitration) [Rojas-Reyes 2014]
pH optimum in Persea americana: 3.8 (substrate 2,2'-azinobis(3-ethylbenzthiazoline-6-sulfonic acid)) [Rojas-Reyes 2014]; 4.6 (substrate guaiacol) [Rojas-Reyes 2014]
Temperature optimum in Persea americana: 16 °C (substrate caffeic acid) [Rojas-Reyes 2014]; 51 °C (substrates guaiacol and 2,2'-azinobis(3-ethylbenzthiazoline-6-sulfonic acid)) [Rojas-Reyes 2014]; 54 °C (substrate o-dianisidine) [Rojas-Reyes 2014]
pI in Persea americana: 4.7 (isoelectric focusing) [Rojas-Reyes 2014]
Purification in Persea americana: from fruit [Rojas-Reyes 2014]

Protein in Trachycarpus fortunei: studied in [Caramyshev 2006]; A0A0A0Y4H8 [Bernardes 2015, Wen 2017]
Reaction and mechanism in Trachycarpus fortunei: 2 phenolic donor + H2O2 = 2 phenoxyl radical of the donor + 2 H2O (ping-pong Bi-Bi reaction mechanism) [Bernardes 2015]
Substrates and products in Trachycarpus fortunei: ferulic acid + H2O2 -> ? [Caramyshev 2006]; guaiacol + H2O2 -> tetraguaiacol + H2O [Caramyshev 2006]; o-dianisidine + H2O2 -> ? [Caramyshev 2006]; o-phenylenediamine + H2O2 -> ? [Caramyshev 2006]; reduced 2,2'-azino-bis-(3-ethylbenzthiazole-6-sulfonic acid) + H2O2 -> oxidized 2,2'-azino-bis-(3-ethylbenzthiazole-6-sulfonic acid) + H2O [Caramyshev 2006]; 2,2'-azinobis(3-ethylbenzthiazoline-6-sulfonic acid) + H2O2 -> ? + H2O [Wen 2017]; catechol + H2O2 -> ? + H2O [Wen 2017]; guaiacol + H2O2 -> ? + H2O [Wen 2017]; no substrate: ferulic acid [Wen 2017]; o-dianisidine + H2O2 -> ? + H2O [Wen 2017]; o-phenylenediamine + H2O2 -> ? + H2O [Wen 2017]; pyrogallol + H2O2 -> ? + H2O [Wen 2017]
Inhibitors (-) in Trachycarpus fortunei: Fe2+ (5 mM, 13% residual activity) [Wen 2017]; Mn2+ (5 mM, 10% residual activity) [Wen 2017]; presence of Mg2+, Cu2+, Fe3+, Ni2+, citric acid, and urea has no effect on the peroxidase activity [Wen 2017]
KM in Trachycarpus fortunei: 0.16 mM for 2,2'-azinobis(3-ethylbenzthiazoline-6-sulfonic acid) (pH 3.0, 23°C) [Wen 2017]; 0.46 mM for H2O2 (pH 3.0, 23°C) [Wen 2017]
Specific activity in Trachycarpus fortunei: 6230 µmol/min/mg [Caramyshev 2006]; 112 µmol/min/mg (pH 3.0, 23°C) [Wen 2017]
Source tissue in Trachycarpus fortunei: leaf [Caramyshev 2006, Bernardes 2015, Wen 2017]; leaf (activity is localized in hypoderma, epidermis, cell walls, and conducting bundles) [Caramyshev 2006]; chlorophyll-containing mesophyll cells have no peroxidase [Caramyshev 2006]
Post-translational modification in Trachycarpus fortunei: glycoprotein (enzyme has five N-linked glycans at the positions of Asn8, Asn127, Asn185, Asn267 and Asn298, pointing away from the protein surface) [Bernardes 2015]; glycoprotein (recombinant protein, about 23% glycan content) [Wen 2017]
Subunits in Trachycarpus fortunei: x * 50000, SDS-PAGE [Caramyshev 2006]; x * 50000, SDS-PAGE, x * 45000, calculated [Bernardes 2015]; x * 43000, SDS-PAGE, x * 32200, calculated for unglycosylated form [Wen 2017]
Molecular weight in Trachycarpus fortunei: 50000 Da (x * 50000, SDS-PAGE) [Caramyshev 2006]
pH optimum in Trachycarpus fortunei: 3 [Wen 2017]
pH range in Trachycarpus fortunei: 2-4 (more than 93% of maximum activity within) [Wen 2017]
pI in Trachycarpus fortunei: 3.5 (isoelectrofocusing) [Caramyshev 2006]
pH stability in Trachycarpus fortunei: 1-2 (24 h, 75% residual activity) [Wen 2017]; 2 (24 h, no loss of activity) [Wen 2017]
Thermal stability in Trachycarpus fortunei: 80 °C (pH 7.5, 1 h, stable up to) [Caramyshev 2006]; 60 °C (24 h, 93% residual activity) [Wen 2017]; 80 °C (24 h, 40% residual activity) [Wen 2017]
Stability in Trachycarpus fortunei: peroxidase activity measured toward o-dianisidine does not alter up to 4 M guanidine, in the case of 2,2'-azino-bis-(3-ethylbenzthiazole-6-sulfonic acid), 1 M guanidine causes 70% inactivation of the enzyme [Caramyshev 2006]
Organic solvents in Trachycarpus fortunei: DMSO (10%, 81% residual activity) [Wen 2017]
Crystal structure in Trachycarpus fortunei: to 2.6 A resolution. The enzyme displays a noncovalent homodimer assembly held together by a number of ionic and hydrophobic interactions and shows disulfide bonds Cys11-Cys91, Cys44-Cys49, Cys97-Cys299 and Cys176-Cys208 [Bernardes 2015]
Cloning in Trachycarpus fortunei: expression of codon-optimized gene in Pichia pastoris [Wen 2017]
Names used in Trachycarpus fortunei: WPTP [Caramyshev 2006]

Protein in Cynara cardunculus: P84714 (Cynara cardunculus scolymus) [Cardinali 2007]; subspecies Cynara cardunculus scolymus [Sergio 2009]
Substrates and products in Cynara cardunculus: guaiacol + H2O2 -> tetraguaiacol + H2O [Cardinali 2007, Sergio 2009]; shows no detectable activity with ascorbic acid or veratryl alcohol [Cardinali 2007, Sergio 2009]; caffeic acid + H2O2 -> ? [Sergio 2009]; chlorogenic acid + H2O2 -> ? [Sergio 2009]; ferulic acid + H2O2 -> ? (major apparent catalytic efficiency towards ferulic acid) [Sergio 2009]
Cofactors in Cynara cardunculus: heme [Sergio 2009]
KM in Cynara cardunculus: 0.01 mM for ferulic acid (covalently bound POD from artichoke heads, apparent Km value) [Sergio 2009]; 0.06 mM for ferulic acid (covalently bound POD from artichoke leaves, apparent Km value) [Sergio 2009]; 0.08 mM for caffeic acid (covalently bound POD from artichoke leaves, apparent Km value) [Sergio 2009]; 0.1 mM for caffeic acid (covalently bound POD from artichoke heads, apparent Km value) [Sergio 2009]; 0.11 mM for ferulic acid (soluble POD from artichoke leaves, apparent Km value) [Sergio 2009]; 0.15 mM for chlorogenic acid (soluble POD from artichoke heads, apparent Km value) [Sergio 2009]; 0.17 mM for chlorogenic acid (covalently bound POD from artichoke heads, apparent Km value) [Sergio 2009]; 0.19 mM for caffeic acid (ionically bound POD from artichoke heads, apparent Km value) [Sergio 2009]; 0.21 mM for ferulic acid (ionically bound POD from artichoke leaves, apparent Km value) [Sergio 2009]; 0.23 mM for chlorogenic acid (covalently bound POD from artichoke leaves, apparent Km value) [Sergio 2009]; 0.28 mM for chlorogenic acid (ionically bound POD from artichoke leaves, apparent Km value) [Sergio 2009]; 0.29 mM for ferulic acid (ionically bound POD from artichoke heads, apparent Km value) [Sergio 2009]; 0.55 mM for chlorogenic acid (soluble POD from artichoke leaves, apparent Km value) [Sergio 2009]; 0.59 mM for caffeic acid (soluble POD from artichoke heads, apparent Km value) [Sergio 2009]; 0.64 mM for chlorogenic acid (ionically bound POD from artichoke heads, apparent Km value) [Sergio 2009]; 0.72 mM for ferulic acid (soluble POD from artichoke heads, apparent Km value) [Sergio 2009]; 1.59 mM for caffeic acid (soluble POD from artichoke leaves, apparent Km value) [Sergio 2009]; 1.9 mM for caffeic acid (ionically bound POD from artichoke leaves, apparent Km value) [Sergio 2009]
Specific activity in Cynara cardunculus: the crude extract has a specific activity of 10 units/mg, the 43fold purified enzyme has a specific activity of 86.4 units/mg, one unit of peroxidase activity is defined as the absorbance change at 470 nm per minute using guaiacol assay [Cardinali 2007]
Localisation in Cynara cardunculus: soluble [Sergio 2009]
Source tissue in Cynara cardunculus: leaf [Cardinali 2007, Sergio 2009]; head [Sergio 2009]
Post-translational modification in Cynara cardunculus: glycoprotein [Cardinali 2007]
Molecular weight in Cynara cardunculus: 51000 Da (SDS-PAGE) [Cardinali 2007]
pH optimum in Cynara cardunculus: 5-6 (POD from artichoke leaves) [Sergio 2009]; 5.5 (soluble and ionically bound POD from artichoke heads) [Sergio 2009]
pH range in Cynara cardunculus: 5.5-6 [Cardinali 2007]
pI in Cynara cardunculus: 9 (isoelectric focusing) [Cardinali 2007]
Thermal stability in Cynara cardunculus: 5-85 °C (the enzyme shows high stability between 5 and 65°C, but is inactivated after drastic heat treatment (10 min at 85°C)) [Cardinali 2007]
Purification in Cynara cardunculus: ammonium sulfate precipitation, Sephadex G-25 gel filtration, Red Sepharose CL-6B affinity chromatography, HyperDQ high-performance liquid chromatography, and isoelectrofocusing [Cardinali 2007]
Names used in Cynara cardunculus: ALSP [Cardinali 2007]; cationic peroxidase [Cardinali 2007]; hydrogen donor oxidoreductase [Cardinali 2007]; POD [Sergio 2009]

Protein in Artocarpus heterophyllus: studied in [Tao 2018]
Substrates and products in Artocarpus heterophyllus: gallic acid + H2O2 -> ? + H2O [Tao 2018]; guaiacol + H2O2 -> tetraguaiacol + H2O [Tao 2018]; o-phenylenediamine + H2O2 -> ? + H2O (most suitable substrate) [Tao 2018]
Metals and ions in Artocarpus heterophyllus: Ba2+ (5 mM, 1.23fold activation) [Tao 2018]; Zn2+ (5 mM, 1.45fold activation) [Tao 2018]
Activators (+) in Artocarpus heterophyllus: benzoic acid (1 mM, 1.1fold activation) [Tao 2018]; Citric acid (1 mM, 1.05fold activation) [Tao 2018]; EDTA (1 mM, 1.05fold activation) [Tao 2018]; malic acid (1 mM, 1.07fold activation) [Tao 2018]
Inhibitors (-) in Artocarpus heterophyllus: ascorbic acid (1 mM, 82% inhibition) [Tao 2018]; beta-cyclodextrin (1 mM, 16% inhibition) [Tao 2018]; beta-mercaptoethanol (4 mM, 80% without substrate, 78% inhibition in presence of substrate) [Tao 2018]; Ca2+ (5 mM, 17% inhibition) [Tao 2018]; Cu2+ (61% inhibition) [Tao 2018]; cysteine (1 mM, 28% inhibition) [Tao 2018]; diethyl dicarbonate (4 mM, 50% without substrate, 21% inhibition in presence of substrate) [Tao 2018]; glutathione (1 mM, 79% inhibition) [Tao 2018]; K+ (5 mM, 8% inhibition) [Tao 2018]; Mg2+ (5 mM, 7% inhibition) [Tao 2018]; Mn2+ (7% inhibition) [Tao 2018]; PCMB (4 mM, 78% without substrate, 75% inhibition in presence of substrate) [Tao 2018]
KM in Artocarpus heterophyllus: 0.1 mM for H2O2 (pH 6.0, temperature not specified in the publication, cosubstrate: gallic acid) [Tao 2018]; 0.2 mM for H2O2 (pH 6.0, temperature not specified in the publication, cosubstrate: guaiacol) [Tao 2018]; 0.5 mM for H2O2 (pH 6.0, temperature not specified in the publication, cosubstrate: o-phenylenediamine) [Tao 2018]; 1.3 mM for gallic acid (pH 6.0, temperature not specified in the publication) [Tao 2018]; 3.7 mM for guaiacol (pH 6.0, temperature not specified in the publication) [Tao 2018]; 5.9 mM for o-phenylenediamine (pH 6.0, temperature not specified in the publication) [Tao 2018]
Source tissue in Artocarpus heterophyllus: bulb [Tao 2018]
Subunits in Artocarpus heterophyllus: dimer (2 * 48000, SDS-PAGE) [Tao 2018]
Molecular weight in Artocarpus heterophyllus: 104000 Da (gel filtration) [Tao 2018]
pH optimum in Artocarpus heterophyllus: 5.5 [Tao 2018]
Temperature optimum in Artocarpus heterophyllus: 55 °C (substrate: o-phenylenediamine) [Tao 2018]; 60 °C (substrate: guaiacol or gallic acid) [Tao 2018]
pI in Artocarpus heterophyllus: 7.5 (isoelectric focusing) [Tao 2018]
Thermal stability in Artocarpus heterophyllus: 70 °C (t1/2: 71.7 min) [Tao 2018]; 75 °C (t1/2: 25.1 min) [Tao 2018]; 80 °C (t1/2: 21.8 min) [Tao 2018]; 85 °C (t1/2: 5.6 min) [Tao 2018]
Purification in Artocarpus heterophyllus: ammonium sulfate precipitation, hydrophobic chromatography Octyl-Sepharose 4 Fast Flow column, and molecular exclusion chromatography Sephacryl S-200 HR column [Tao 2018]
Names used in Artocarpus heterophyllus: POD [Tao 2018]

Protein in Sulfolobus acidocaldarius: cyp119 (Q55080) (DSM 639) [Rabe 2008]; cyp119 (Q55080) [Tschirret-Guth 2001, Koo 2000]
Substrates and products in Sulfolobus acidocaldarius: AmplexRed + cumene hydroperoxide -> ? (the initial activity of CYP119 in the presence of cumene hydroperoxide is 5fold higher than that observed with H2O2) [Rabe 2008]; AmplexRed + H2O2 -> ? + H2O [Rabe 2008]; AmplexRed + tert-butyl hydroperoxide -> ? (the initial activity of CYP119 in the presence of tert-butyl hydroperoxide is 2fold higher than that observed with H2O2) [Rabe 2008]; cis-beta-methylstyrene + H2O -> cis-beta-methylstyrene epoxide + H2O (epoxidation takes place with complete retention of the olefin stereochemistry) [Koo 2000]; cis-stilbene + H2O -> cis-stilbene epoxide + H2O (epoxidation takes place with complete retention of the olefin stereochemistry) [Koo 2000]; catalytic mechanism: Thr213 is catalytically important and Thr214 helps to control the iron spin state [Koo 2000]; styrene + H2O2 -> styrene epoxide + H2O (endogenous electron transfer partners for CYP119 remain unknown, highly unlikely that styrene is the natural substrate for CYP119. Catalytic activity can be assayed in the absence of electron donor proteins using H2O2 as the source of oxidizing equivalents. The enzyme is not able to support styrene epoxidation by putidaredoxin/putidaredoxin reductase) [Koo 2000]
Variants in Sulfolobus acidocaldarius: T213A (the mutant enzyme shows an important red-shift of their fluorescence maximum, along with an increased shoulder at 396 nm, significant alteration in the protein structure, causing some of the tryptophan residues to become more solvent accessible) [Tschirret-Guth 2001]; T213A/T214A (the mutant enzyme shows an important red-shift of their fluorescence maximum, along with an increased shoulder at 396 nm, significant alteration in the protein structure, causing some of the tryptophan residues to become more solvent accessible) [Tschirret-Guth 2001]; T213W (the fluorescence yield of the T213W mutant enzyme is slightly lower than that of the wild type enzyme) [Tschirret-Guth 2001]; T213A (formation of styrene epoxide is 83% compared to wild-type enzyme. Protein melting temperature is 1.6°C lower compared to wild-type enzyme) [Koo 2000]; T213A/T214A (formation of styrene epoxide is 1.4fold higher as compared to wild-type enzyme. Protein melting temperature is 3.5°C higher as compared to wild-type enzyme) [Koo 2000]; T213F (no formation of styrene epoxide. Protein melting temperature is 2.4°C lower compared to wild-type enzyme) [Koo 2000]; T213S (formation of styrene epoxide is 19% compared to wild-type enzyme. Protein melting temperature is 2°C lower compared to wild-type enzyme) [Koo 2000]; T213V (formation of styrene epoxide is 0.7% compared to wild-type enzyme. Protein melting temperature is 1.1°C lower compared to wild-type enzyme) [Koo 2000]; T213W (formation of styrene epoxide is 5% compared to wild-type enzyme. Protein melting temperature is 2.4°C lower compared to wild-type enzyme) [Koo 2000]; T214A (formation of styrene epoxide is 2.7fold higher as compared to wild-type enzyme. Protein melting temperature is 1.6°C lower compared to wild-type enzyme) [Koo 2000]; T214V (formation of styrene epoxide is 2.9fold higher as compared to wild-type enzyme. Protein melting temperature is 2.3°C higher as compared to wild-type enzyme. Mutant is separated into two distinct bands during chromatofocusing. The first band contains predominantly low spin protein, and the second band contains predominantly high spin protein) [Koo 2000]
pH optimum in Sulfolobus acidocaldarius: 8.5 [Rabe 2008]; 6 (assay at) [Koo 2000]
Temperature optimum in Sulfolobus acidocaldarius: 30 °C (assay at) [Koo 2000]
Thermal stability in Sulfolobus acidocaldarius: 75 °C (high reactivity at 75°C) [Rabe 2008]; protein melting curves indicate that the thermal stability of CYP119 does not depend on the iron spin state or the active site architecture defined by the threonine residues [Koo 2000]; 80 °C (catalytic activity is stable to preincubation for 90 min) [Koo 2000]; 87 °C (protein melting temperature of mutant enzyme T213A/T214A is 87.0°C) [Koo 2000]; 88 °C (protein melting temperature of mutant enzymes T213F and T213W is 88.1°C) [Koo 2000]; 89 °C (protein melting temperature of mutant enzymes T213A and T214A is 88.9°C, protein melting temperature of mutant enzyme T213V is 89.4°C, protein melting temperature of mutant enzyme T213S is 88.5°C) [Koo 2000]; 91 °C (protein melting temperature of wild-type enzyme is 90.5°C) [Koo 2000]; 93 °C (protein melting temperature of mutant enzyme T214V is 92.8°C) [Koo 2000]
Stability in Sulfolobus acidocaldarius: pressure stability of the wild-type enzyme and its active-site Thr213 and Thr214 mutants is investigated. The protein is reversibly inactivated by pressure. At 20°C and pH 6.5, the protein undergoes a reversible P450-to-P420 inactivation with a midpoint at 380 MPa and a reaction volume change of -28 ml/mol. The inactivation transition is retarded, and the absolute reaction volume is decreased by increasing temperature or by mutations that decrease the size of the active site cavity. High pressure affects the tryptophan fluorescence yield, which decreases by about 37% at 480 MPa. The effect is reversible and suggests considerable contraction of the protein. Aerobic decomposition of iron-aryl complexes of the CYP119 T213A mutant under increasing hydrostatic pressure results in variation of the N-arylprotoporphyrin-IX regioisomer (NB:NA:NC:ND) adduct pattern from 39:47:07:07 at 0.1 MPa to 23:36:14:27 at 400 MPa. Preincubation of the protein at 400 MPa followed by complex formation and decomposition give the same regioisomer distribution as untreated protein. [Tschirret-Guth 2001]
Cloning in Sulfolobus acidocaldarius: expressed in Escherichia coli BL21 (DE3) cells [Rabe 2008]; expression in Escherichia coli, wild-type and mutant enzymes [Koo 2000]
Purification in Sulfolobus acidocaldarius: Ni-NTA column chromatography and MonoQ column chromatography [Rabe 2008]; wild-type and mutant enzymes [Koo 2000]
Names used in Sulfolobus acidocaldarius: CYP119 [Rabe 2008, Tschirret-Guth 2001, Koo 2000]; Saci_2081 (locus name) [Tschirret-Guth 2001, Koo 2000]

Protein in Streptomyces lividans: studied in [Chaplin 2017]
Substrates and products in Streptomyces lividans: 2 guaiacol + H2O2 -> 3,3'-dimethoxy-4,4'-biphenylquinone + H2O [Chaplin 2017]; 2 K4[Fe(CN)6] + H2O2 -> K3[Fe(CN)6] + H2O + K2O [Chaplin 2017]; 2 veratryl alcohol + H2O2 -> 2 veratraldehyde + H2O [Chaplin 2017]; 2,2'-azino-bis(3-ethylbenzthiazole-6-sulfonic acid) + H2O2 -> ? [Chaplin 2017]; 2,6-dimethyloxyphenol + H2O2 -> ? + H2O [Chaplin 2017]; for most substrates, the value of kcat/Km measured by steady-state kinetics is equal to the slowest step in catalysis measured by stopped-flow spectroscopy, namely the decay of the ferryl FeIV=O species (compound II) to form the ferric species [Chaplin 2017]; reactive blue 19 + H2O2 -> ? + H2O [Chaplin 2017]
Cofactors in Streptomyces lividans: heme (spectra are typical of high valent heme iron intermediate states generated in the catalytic cycle of a peroxidase) [Chaplin 2017]
KM in Streptomyces lividans: 0.73 mM for 2,2'-azino-bis(3-ethylbenzthiazole-6-sulfonic acid) (pH 7.0, 25°C) [Chaplin 2017]; 3.1 mM for K4[Fe(CN)6] (pH 5.0, 25°C) [Chaplin 2017]; 5.6 mM for 2,6-dimethyloxyphenol (pH 9.0, 25°C) [Chaplin 2017]; 10.4 mM for 2,2'-azino-bis(3-ethylbenzthiazole-6-sulfonic acid) (pH 5.0, 25°C) [Chaplin 2017]; 15.3 mM for 2,6-dimethyloxyphenol (pH 7.0, 25°C) [Chaplin 2017]; 16 mM for veratryl alcohol (pH 5.0, 25°C) [Chaplin 2017]; 16.3 mM for K4[Fe(CN)6] (pH 7.0, 25°C) [Chaplin 2017]; 17.5 mM for guaiacol (pH 7.0, 25°C) [Chaplin 2017]; 28.1 mM for guaiacol (pH 10.5, 25°C) [Chaplin 2017]
kcat in Streptomyces lividans: 0.054 s-1 for guaiacol (pH 7.0, 25°C) [Chaplin 2017]; 0.1 s-1 for 2,6-dimethyloxyphenol (pH 7.0, 25°C) [Chaplin 2017]; 0.32 s-1 for 2,6-dimethyloxyphenol (pH 9.0, 25°C) [Chaplin 2017]; 0.4 s-1 for guaiacol (pH 10.5, 25°C) [Chaplin 2017]; 0.5 s-1 for 2,2'-azino-bis(3-ethylbenzthiazole-6-sulfonic acid) (pH 5.0, 25°C) [Chaplin 2017]; 0.82 s-1 for veratryl alcohol (pH 5.0, 25°C) [Chaplin 2017]; 1.12 s-1 for 2,2'-azino-bis(3-ethylbenzthiazole-6-sulfonic acid) (pH 7.0, 25°C) [Chaplin 2017]; 109 s-1 for K4[Fe(CN)6] (pH 7.0, 25°C) [Chaplin 2017]; 295 s-1 for K4[Fe(CN)6] (pH 5.0, 25°C) [Chaplin 2017]
kcat/KM in Streptomyces lividans: 0.0031 mM-1 s-1 for guaiacol (pH 7.0, 25°C) [Chaplin 2017]; 0.0065 mM-1 s-1 for 2,6-dimethyloxyphenol (pH 7.0, 25°C) [Chaplin 2017]; 0.014 mM-1 s-1 for guaiacol (pH 10.5, 25°C) [Chaplin 2017]; 0.048 mM-1 s-1 for 2,2'-azino-bis(3-ethylbenzthiazole-6-sulfonic acid) (pH 5.0, 25°C) [Chaplin 2017]; 0.051 mM-1 s-1 for veratryl alcohol (pH 5.0, 25°C) [Chaplin 2017]; 0.057 mM-1 s-1 for 2,6-dimethyloxyphenol (pH 9.0, 25°C) [Chaplin 2017]; 1.53 mM-1 s-1 for 2,2'-azino-bis(3-ethylbenzthiazole-6-sulfonic acid) (pH 7.0, 25°C) [Chaplin 2017]; 6.7 mM-1 s-1 for K4[Fe(CN)6] (pH 7.0, 25°C) [Chaplin 2017]; 95 mM-1 s-1 for K4[Fe(CN)6] (pH 5.0, 25°C) [Chaplin 2017]
Names used in Streptomyces lividans: DtpA [Chaplin 2017]

Protein in Pleurotus eryngii: vpl2 (O94753) [Perez-Boada 2005]
Substrates and products in Pleurotus eryngii: Mn2+ + H2O2 -> ? [Perez-Boada 2005]; Reactive Black 5 + H2O2 -> ? [Perez-Boada 2005]; veratryl alcohol + H2O2 -> ? [Perez-Boada 2005]
KM in Pleurotus eryngii: 0.0028 mM for Reactive Black 5 (24°C, pH 3.5, wild-type enzyme) [Perez-Boada 2005]; 0.0031 mM for Reactive Black 5 (24°C, pH 3.5, mutant enzyme P76H) [Perez-Boada 2005]; 0.0036 mM for Reactive Black 5 (24°C, pH 3.5, mutant enzyme H232F) [Perez-Boada 2005]; 0.11 mM for Mn2+ (24°C, pH 5, mutant enzyme W164S) [Perez-Boada 2005]; 0.126 mM for Mn2+ (24°C, pH 5, mutant enzyme W164H) [Perez-Boada 2005]; 0.189 mM for Mn2+ (24°C, pH 5, wild-type enzyme) [Perez-Boada 2005]; 0.218 mM for Mn2+ (24°C, pH 5, mutant enzyme H232F) [Perez-Boada 2005]; 0.262 mM for Mn2+ (24°C, pH 5, mutant enzyme P76H) [Perez-Boada 2005]; 0.351 mM for Mn2+ (24°C, pH 5, mutant enzyme W164S/P76H) [Perez-Boada 2005]; 2.41 mM for veratryl alcohol (24°C, pH 3, mutant enzyme P76H) [Perez-Boada 2005]; 2.75 mM for veratryl alcohol (24°C, pH 3, wild-type enzyme) [Perez-Boada 2005]; 3.58 mM for veratryl alcohol (24°C, pH 3, mutant enzyme H232F) [Perez-Boada 2005]
kcat in Pleurotus eryngii: 4.7 s-1 for Reactive Black 5 (24°C, pH 3.5, mutant enzyme H232F) [Perez-Boada 2005]; 5 s-1 for Reactive Black 5 (24°C, pH 3.5, wild-type enzyme) [Perez-Boada 2005]; 6 s-1 for Reactive Black 5 (24°C, pH 3.5, mutant enzyme P76H) [Perez-Boada 2005]; 8 s-1 for veratryl alcohol (24°C, pH 3, wild-type enzyme) [Perez-Boada 2005]; 11 s-1 for veratryl alcohol (24°C, pH 3, mutant enzyme P76H) [Perez-Boada 2005]; 14 s-1 for veratryl alcohol (24°C, pH 3, mutant enzyme H232F) [Perez-Boada 2005]; 207 s-1 for Mn2+ (24°C, pH 5, mutant enzyme W164S) [Perez-Boada 2005]; 247 s-1 for Mn2+ (24°C, pH 5, mutant enzyme W164S/P76H) [Perez-Boada 2005]; 291 s-1 for Mn2+ (24°C, pH 5, mutant enzyme P76H) [Perez-Boada 2005]; 298 s-1 for Mn2+ (24°C, pH 5, wild-type enzyme) [Perez-Boada 2005]; 308 s-1 for Mn2+ (24°C, pH 5, mutant enzyme H232F) [Perez-Boada 2005]; 320 s-1 for Mn2+ (24°C, pH 5, mutant enzyme W164H) [Perez-Boada 2005]
Variants in Pleurotus eryngii: H232F (kcat/Km for Reactive Black 5 is decreased, kcat/KM for veratryl alcohol is increased slightly. kcat/KM for Mn2+ as substrate is 1.5fold lower than the wild-type value) [Perez-Boada 2005]; H232F (mutant enzyme is completely unable to oxidize both veratryl, alcohol and Reactive Black 5. kcat/KM for Mn2+ as substrate is 1.6fold higher than the wild-type value) [Perez-Boada 2005]; P76F (kcat/KM for veratryl alcohol is increased slightly. kcat/KM for Mn2+ as substrate is 2.3fold lower than the wild-type value) [Perez-Boada 2005]; W164S (mutant enzyme is completely unable to oxidize both veratryl, alcohol and Reactive Black 5. kcat/KM for Mn2+ as substrate is 1.2fold higher than the wild-type value) [Perez-Boada 2005]; W164S/P76H (mutant enzyme is completely unable to oxidize both veratryl, alcohol and Reactive Black 5. kcat/KM for Mn2+ as substrate is 1.1fold lower than the wild-type value) [Perez-Boada 2005]
Crystal structure in Pleurotus eryngii: hanging drop vapor diffusion method. Crystallographic analysis of peroxide-treated wild-type enzyme and W164S variant [Perez-Boada 2005]
Names used in Pleurotus eryngii: versatile peroxidase [Perez-Boada 2005]; versatile peroxidase VPL2 [Perez-Boada 2005]

Protein in Fragaria x ananassa: strawberry, two cationic isozymes [Martinez 2001]; cultivar Elsanta [Chisari 2007]
Substrates and products in Fragaria x ananassa: chlorophyll a + H2O2 -> ? [Martinez 2001]; chlorophyll b + H2O2 -> ? [Martinez 2001]; chlorophyllide a + H2O2 -> ? [Martinez 2001]; chlorophyllide b + H2O2 -> ? [Martinez 2001]; guaiacol + H2O2 -> tetraguaiacol + H2O [Martinez 2001, Chisari 2007]; pheophytin a + H2O2 -> ? [Martinez 2001]
Activators (+) in Fragaria x ananassa: p-coumaric acid (at 3 mM) [Martinez 2001]; Polyvinylpyrrolidone (at 30 g/l 5.5fold increase in activity) [Martinez 2001]; D-glucose (slight activation in the presence of up to 1 M D-glucose) [Chisari 2007]
Inhibitors (-) in Fragaria x ananassa: alpha-tocopherol (58% inhibition at 0.1 mM) [Martinez 2001]; ascorbic acid (95% inhibition at 1 mM) [Martinez 2001]; dithiothreitol (79% inhibition at 1 mM) [Martinez 2001]; glutathione (56% inhibition at 1 mM) [Martinez 2001]; H2O2 (at concentrations higher than 1 mM) [Martinez 2001]; hydroquinone (98% inhibition at 1 mM) [Martinez 2001]; L-cysteine (71% inhibition at 1 mM) [Martinez 2001]; Mn2+ (9% inhibition at 1 mM) [Martinez 2001]; n-propyl gallate (95% inhibition at 1 mM) [Martinez 2001]; NaCN (99% inhibition at 0.1 mM) [Martinez 2001]; NaN3 (71% inhibition at 1 mM) [Martinez 2001]; Tiron (100% inhibition at 1 mM) [Martinez 2001]; D-fructose [Chisari 2007]
IC50 in Fragaria x ananassa: 10.49 mM for D-fructose (at 25°C) [Chisari 2007]
KM in Fragaria x ananassa: 50.68 mM for guaiacol (in 0.01 M citrate phosphate buffer (pH 7.0), at 25°C) [Chisari 2007]
Localisation in Fragaria x ananassa: membrane [Martinez 2001]
Source tissue in Fragaria x ananassa: fruit (maximum activity at the green ripening stage) [Martinez 2001]; fruit [Chisari 2007]
pH optimum in Fragaria x ananassa: 5.2 [Martinez 2001]
pH range in Fragaria x ananassa: 3.2-6.2 (50% activity at pH 3.2 and 6.2) [Martinez 2001]
Temperature optimum in Fragaria x ananassa: 35 °C [Martinez 2001]
Thermal stability in Fragaria x ananassa: 40-50 °C (loses over 60% of relative activity after 60 min of incubation at 40°C, loses 60-80% of relative activity after 60 min of incubation at 50°C) [Chisari 2007]
Storage in Fragaria x ananassa: 4°C, 0.01 M citrate phosphate buffer (pH 7.0), 10 days, 53% loss of activity [Chisari 2007]
Names used in Fragaria x ananassa: POD [Chisari 2007]

References:
[Martinez 2001] Martinez, G.A.; Civello, P.M.; Chaves, A.R.; Anon, M.C. Characterization of peroxidase-mediated chlorophyll bleaching in strawberry fruit (2001), Phytochemistry, 58, 379-387.
[Perez-Boada 2005] Perez-Boada, M.; Ruiz-Duenas, F.J.; Pogni, R.; Basosi, R.; Choinowski, T.; Martinez, M.J.; Piontek, K.; Martinez, A.T. Versatile peroxidase oxidation of high redox potential aromatic compounds: site-directed mutagenesis, spectroscopic and crystallographic investigation of three long-range electron transfer pathways (2005), J. Mol. Biol., 354, 385-402.
[Caramyshev 2006] Caramyshev, A.V.; Firsova, Y.N.; Slastya, E.A.; Tagaev, A.A.; Potapenko, N.V.; Lobakova, E.S.; Pletjushkina, O.Y.; Sakharov, I.Y. Purification and characterization of windmill palm tree (Trachycarpus fortunei) peroxidase (2006), J. Agric. Food Chem., 54, 9888-9894.
[Rabe 2008] Rabe, K.S.; Kiko, K.; Niemeyer, C.M. Characterization of the peroxidase activity of CYP119, a thermostable P450 from Sulfolobus acidocaldarius (2008), Chembiochem, 9, 420-425.
[Chisari 2007] Chisari, M.; Barbagallo, R.N.; Spagna, G. Characterization of polyphenol oxidase and peroxidase and influence on browning of cold stored strawberry fruit (2007), J. Agric. Food Chem., 55, 3469-3476.
[Cardinali 2007] Cardinali, A.; Sergio, L.; Di Venere, D.; Linsalata, V.; Fortunato, D.; Conti, A.; Lattanzio, V. Purification and characterization of a cationic peroxidase from artichoke leaves (2007), J. Sci. Food Agric., 87, 1417-1423.
[Sergio 2009] Sergio, L.; Cardinali, A.; De Paola, A.; Di Venere, D. Biochemical properties of soluble and bound peroxidases from artichoke heads and leaves (2009), Food Technol. Biotechnol., 47, 32-38.
[Tschirret-Guth 2001] Tschirret-Guth, R.A.; Koo, L.S.; Hoa, G.H.; Ortiz De Montellano, P.R. Reversible pressure deformation of a thermophilic cytochrome P450 enzyme (CYP119) and its active-site mutants (2001), J. Am. Chem. Soc., 123, 3412-3417.
[Koo 2000] Koo, L.S.; Tschirret-Guth, R.A.; Straub, W.E.; Moënne-Loccoz, P.; Loehr, T.M.; Ortiz de Montellano, P.R. The active site of the thermophilic CYP119 from Sulfolobus solfataricus (2000), J. Biol. Chem., 275, 14112-14123.
[Bernardes 2015] Bernardes, A.; Textor, L.C.; Santos, J.C.; Cuadrado, N.H.; Kostetsky, E.Y.; Roig, M.G.; Bavro, V.N.; Muniz, J.R.; Shnyrov, V.L.; Polikarpov, I. Crystal structure analysis of peroxidase from the palm tree Chamaerops excelsa (2015), Biochimie, 111, 58-69 .
[Chaplin 2017] Chaplin, A.K.; Wilson, M.T.; Worrall, J.A.R. Kinetic characterisation of a dye decolourising peroxidase from Streptomyces lividans new insight into the mechanism of anthraquinone dye decolourisation (2017), Dalton Trans., 46, 9420-9429 .
[Wen 2017] Wen, B.; Baker, M.R.; Zhao, H.; Cui, Z.; Li, Q.X. Expression and characterization of windmill palm tree (Trachycarpus fortunei) peroxidase by Pichia pastoris (2017), J. Agric. Food Chem., 65, 4676-4682 .
[Rojas-Reyes 2014] Rojas-Reyes, J.; Robles-Olvera, V.; Carvajal-Zarrabal, O.; Castro Matinez, C.; Waliszewski, K.; Aguilar-Uscanga, M. Purification and characterization of peroxidase from avocado (Persea americana Mill, cv. Hass) (2014), J. Sci. Food Agric., 94, 1844-1853 .
[Tao 2018] Tao, Y.; Wang, S.; Luo, H.; Yan, W. Peroxidase from jackfruit purification, characterization and thermal inactivation (2018), Int. J. Biol. Macromol., 114, 898-905 .